Reaction: (8Z,11Z,14Z,17Z)-eicosatetraenoyl-CoA + (R)-carnitine = CoA + Eicosatetranoyl carnitine
Mass and charge balanced.

The same reaction in each source database:
- BiGG: Coenzyme A + Eicosatetranoyl carnitine = L-Carnitine + Eicosatetranoyl coenzyme A
- BiGG: L-Carnitine + Eicosatetranoyl coenzyme A = Coenzyme A + Eicosatetranoyl carnitine

Names: Carnitine O-palmitoyltransferase; Carnitine transferase

Source identifiers: BiGG EICOSTETCPT1, BiGG EICOSTETCPT2
MetaNetX MNXR97910
